serotonin + hexadecanoyl-CoA = N-hexadecanoyl-serotonin + CoA + H(+)
Rhea reaction RHEA:51384

Left side:
- serotonin [serotonin(1+)]: CHEBI:350546; formula C10H13N2O, charge 1; SMILES [NH3+]CCc1c[nH]c2ccc(O)cc12
- hexadecanoyl-CoA [palmitoyl-CoA(4−)]: CHEBI:57379; formula C37H62N7O17P3S, charge -4; SMILES CCCCCCCCCCCCCCCC(=O)SCCNC(=O)CCNC(=O)[C@H](O)C(C)(C)COP(=O)([O-])OP(=O)([O-])OC[C@H]1O[C@@H](n2cnc3c(N)ncnc32)[C@H](O)[C@@H]1OP(=O)([O-])[O-]
Right side:
- N-hexadecanoyl-serotonin [N-palmitoylserotonin]: CHEBI:134059; formula C26H42N2O2, charge 0; SMILES CCCCCCCCCCCCCCCC(=O)NCCc1c[nH]c2ccc(O)cc12
- CoA [coenzyme A(4−)]: CHEBI:57287; formula C21H32N7O16P3S, charge -4; SMILES CC(C)(COP(=O)([O-])OP(=O)([O-])OC[C@H]1O[C@@H](n2cnc3c(N)ncnc32)[C@H](O)[C@@H]1OP(=O)([O-])[O-])[C@@H](O)C(=O)NCCC(=O)NCCS
- H(+) [hydron]: CHEBI:15378; formula H, charge 1; SMILES [H+]
Reaction SMILES (left to right): [NH3+]CCC1=CNC2=CC=C(O)C=C12.CCCCCCCCCCCCCCCC(=O)SCCNC(=O)CCNC(=O)[C@H](O)C(C)(C)COP(=O)([O-])OP(=O)([O-])OC[C@H]1O[C@@H](N2C=NC3=C2N=CN=C3N)[C@H](O)[C@@H]1OP(=O)([O-])[O-]>>CCCCCCCCCCCCCCCC(=O)NCCC1=CNC2=CC=C(O)C=C12.CC(C)(COP(=O)([O-])OP(=O)([O-])OC[C@H]1O[C@@H](N2C=NC3=C2N=CN=C3N)[C@H](O)[C@@H]1OP(=O)([O-])[O-])[C@@H](O)C(=O)NCCC(=O)NCCS.[H+]
Status: approved, chemically balanced.

Enzymes curated in Swiss-Prot (2 proteins, 1 organisms):
- Drosophila melanogaster (Fruit fly): speck, Arylalkylamine N-acetyltransferase 1 (Q94521; physiological direction left-to-right; experimental; PMID:25406072); AANATL2, Arylalkylamine N-acetyltransferase-like 2 (Q9VMG0; physiological direction left-to-right; experimental; PMID:24444601)

Literature: PMID:24444601
